Organism: Homo sapiens
Source: CORUM
Cell line: HEK293T cells
Purification: anti tag coimmunoprecipitation
Reference: PMID 15723802

Subunits (4):
- HDLBP (high density lipoprotein binding protein): Vigilin
- PRKDC (protein kinase, DNA-activated, catalytic subunit): DNA-dependent protein kinase catalytic subunit
- XRCC5 (X-ray repair cross complementing 5): X-ray repair cross-complementing protein 5
- XRCC6 (X-ray repair cross complementing 6): X-ray repair cross-complementing protein 6

Complex: HDLBP-PRKDC-XRCC5-XRCC6 complex
The authors describe, that in the presence of RNA, the Vigilin complex recruits the DNA-PKcs enzyme, which appears to phosphorylate a discrete set of targets, some or all of which are known to participate in chromatin silencing.
Synonyms: vigilin-Ku70-Ku86-DNA-PKcs complex; Vigilin-DNA-PK-Ku antigen complex
Functions: RNA binding; chromosome; protein phosphorylation; chromosome segregation
